Possible Homo sapiens genes, matched automatically to the figure's text: TRD, ATM, FAS, INS, TSC2, BAD, OTOF, RHEB

Caption: (A) Apoptosis adapted from KEGG (ID: hsa04210), the know targets were signed in red; (B,C) the insulin signaling pathway adapted from KEGG (ID: hsa04910) the predicted targets and other human proteins were signed in red.
Paper: Exploring the Pharmacological Mechanism of Quercetin-Resveratrol Combination for Polycystic Ovary Syndrome: A Systematic Pharmacological Strategy-Based Research. Kailin Yang, et al. Sci Rep. 2019;9:18420. PMC6895093, F15
Pathway figure: Apoptosis adapted from KEGG (ID: hsa04210), the know targets were signed in red; (B,C) the insulin signaling pathway adapted from KEGG (ID: hsa04910) the predicted targets and other human proteins were signed in red
